EC 4.2.2.5: chondroitin AC lyase (BRENDA) (part 2 of 2)
Reaction: [1,3-beta-D-glucuronic acid-1,4-beta-D-hexosylamine]n = n-1 4-deoxy-beta-D-gluc-4-enuronosyl-1,4-beta-D-hexosylamine + [1,3-beta-D-glucuronic acid-1,4-beta-D-hexosylamine]

Ki:
- 0.0047 mM for nervonic acid (pH 6.0, 37°C); Paenarthrobacter aurescens [Suzuki 2002]
- 0.0211 mM for eicosatrienoic acid (pH 6.0, 37°C); Pedobacter heparinus [Suzuki 2002]
- 24 mM for phenyl 4-deoxy-4,4-difluoro-beta-D-xylo-hexopyranosiduronic acid; Pedobacter heparinus [Rye 2002b]
- 3 mM for benzyl 4-deoxy-5-fluoro-beta-D-galactopyranosiduronic acid; Pedobacter heparinus [Rye 2002b]
- 45 mM for benzyl S-(2-acetamido-2-deoxy-beta-D-galactopyranosyl)-(1-4)-4-deoxy-4-thio-beta-D-glucopyranosiduronic acid; Pedobacter heparinus [Rye 2004]

KM:
- Km for chondroitin 4-sulfate: 0.2 g/L; Flavobacterium columnare [Griffin 1991]
- Km for chondroitin 6-sulfate: 0.408 g/L, Km for hyaluronate: 0.412 g/L; Flavobacterium columnare [Griffin 1991]
- Km-value for chondroitin sulfate A is 0.4 mg/ml, Km-value for chondroitin sulfate C is 0.5 mg/ml, at pH 7 and 30°C; Serratia marcescens [Ke 2005]
- effect of temperature in the Km-value; Pedobacter heparinus, Paenarthrobacter aurescens [Hiyama 1977b]
- kinetics, measurement of deuterium isotope effects; Pedobacter heparinus [Rye 2002b]
- 0.00119 mM for hyaluronan methyl ester; Paenarthrobacter aurescens [Hirano 2005]
- 0.00286 mM for hyaluronic acid (wild-type enzyme, pH 8.0, 37°C); Pedobacter heparinus [Capila 2002]
- 0.00528 mM for chondroitin 6-sulfate (wild-type enzyme, pH 8.0, 37°C); Pedobacter heparinus [Capila 2002]
- 0.00544 mM for chondroitin 4-sulfate (wild-type enzyme, pH 8.0, 37°C); Pedobacter heparinus [Capila 2002]
- 0.008 mM for chondroitin sulfate C (pH 6.0, 37°C); Pedobacter heparinus [Suzuki 2002]
- 0.0093 mM for chondroitin 6-sulfate; Pedobacter heparinus [Gu 1995]
- 0.0104 mM for chondroitin sulfate C (pH 6.0, 37°C); Paenarthrobacter aurescens [Suzuki 2002]
- 0.0231 mM for hyaluronic acid (mutant R292A, pH 8.0, 37°C); Pedobacter heparinus [Capila 2002]
- 0.0322 mM for chondroitin (wild-type enzyme, pH 8.0, 37°C); Pedobacter heparinus [Capila 2002]
- 0.0563 mM for chondroitin 6-sulfate (mutant R292A, pH 8.0, 37°C); Pedobacter heparinus [Capila 2002]
- 0.0651 mM for chondroitin 4-sulfate (mutant R292A, pH 8.0, 37°C); Pedobacter heparinus [Capila 2002]
- 0.1 mM for chondroitin 4-sulfate (20°C); Pedobacter heparinus [Hiyama 1977b]
- 0.119 mM for chondroitin (mutant R292A, pH 8.0, 37°C); Pedobacter heparinus [Capila 2002]
- 0.121 mM for chondroitin 6-sulfate (20°C); Pedobacter heparinus [Hiyama 1977b]
- 0.155 mM for chondroitin sulfate C (native protein); Bacteroides stercoris [Shim 2008]
- 0.167 mM for chondroitin sulfate C (recombinant protein); Bacteroides stercoris [Shim 2008]
- 0.1755 mM for hyaluronan; Paenarthrobacter aurescens [Hirano 2005]
- 0.215 mM for chondroitin 6-sulfate (20°C); Paenarthrobacter aurescens [Hiyama 1977b]
- 0.217 mM for hyaluronate (20°C); Pedobacter heparinus [Hiyama 1977b]
- 0.234 mM for hyaluronic acid (recombinant protein); Bacteroides stercoris [Shim 2008]
- 0.239 mM for chondroitin (20°C); Paenarthrobacter aurescens [Hiyama 1977b]
- 0.239 mM for hyaluronate (20°C); Paenarthrobacter aurescens [Hiyama 1977b]
- 0.259 mM for hyaluronic acid (native protein); Bacteroides stercoris [Shim 2008]
- 0.273 mM for chondroitin (20°C); Pedobacter heparinus [Hiyama 1977b]
- 0.376 mM for chondroitin 4-sulfate (20°C); Paenarthrobacter aurescens [Hiyama 1977b]
- 0.38 mM for chondroitin sulfate A (native protein); Bacteroides stercoris [Shim 2008]
- 0.42 mM for chondroitin sulfate A (recombinant protein); Bacteroides stercoris [Shim 2008]
- 0.6 mM for chondroitin 6-sulfate (pH 6.8, 30°C, mutant enzyme Y234F); Pedobacter heparinus [Rye 2006]
- 0.6-0.8 mM for chondroitin 4-sulfate (recombinant enzyme, pH 8.0, 35°C); Pedobacter heparinus [Pojasek 2001]
- 0.6-0.8 mM for chondroitin 6-sulfate (recombinant enzyme, pH 8.0, 35°C); Pedobacter heparinus [Pojasek 2001]
- 0.66 mM for chondroitin 6-sulfate (pH 6.8, 30°C, wild-type enzyme); Pedobacter heparinus [Rye 2006]
- 0.9 mM for phenyl 4-methylumbelliferyl-beta-D-glucopyranosiduronic acid (pH 8.0, 30°C); Pedobacter heparinus [Rye 2002a]
- 1 mM for phenyl 4-methylumbelliferyl-beta-D-glucopyranosiduronic acid (pH 8.0); Pedobacter heparinus [Rye 2002b]
- 114 mM for phenyl 4-deoxy-4-fluoro-beta-D-glucopyranosiduronic acid; Pedobacter heparinus [Rye 2002b]
- 114 mM for phenyl 4-deoxy-4-fluoro-beta-D-glucopyranosiduronic acid (pH 6.8, 30°C); Pedobacter heparinus [Rye 2002a]
- 12.2 mM for benzyl 4-O-(4'-chloro-2'-nitrophenyl)-beta-D-glucopyranosiduronic acid (pH 6.8); Pedobacter heparinus [Rye 2002b]
- 16.9 mM for benzyl 4-O-(2'-nitrophenyl)-beta-D-glucopyranosiduronic acid (pH 6.8); Pedobacter heparinus [Rye 2002b]
- 28 mM for benzyl 4-deoxy-4-fluoro-beta-D-glucopyranosiduronic acid; Pedobacter heparinus [Rye 2002b]
- 28 mM for benzyl 4-deoxy-4-fluoro-beta-D-glucopyranosiduronic acid (pH 6.8, 30°C); Pedobacter heparinus [Rye 2002a]
- 6.9 mM for 4-O-(2',4'-dinitrophenyl)-beta-D-glucopyranosiruronic acid (pH 6.8, 30°C, wild-type enzyme); Pedobacter heparinus [Rye 2006]
- 7 mM for benzyl 4-O-(2',4'-dinitrophenyl)-beta-D-glucopyranosiduronic acid (pH 6.8); Pedobacter heparinus [Rye 2002b]
- 7 mM for benzyl 4-O-(2',4'-dinitrophenyl)-beta-D-glucopyranosiduronic acid (pH 6.8, 30°C); Pedobacter heparinus [Rye 2002a]
- 9 mM for benzyl 4-O-(3',4'-dinitrophenyl)-beta-D-glucopyranosiduronic acid (pH 6.8); Pedobacter heparinus [Rye 2002b]
- for chondroitin 6-sulfate (Km value of native enzyme is 0.058 mg/ml, of recombinant enzyme is 0.062 mg/ml, pH 7.0, 40°C); Arthrobacter sp. MAT3885 [Kale 2015]

kcat:
- effect of temperature in the turnover number; Pedobacter heparinus, Paenarthrobacter aurescens [Hiyama 1977b]
- 0.0015 s-1 for phenyl 4-methylumbelliferyl-beta-D-glucopyranosiduronic acid (pH 8.0); Pedobacter heparinus [Rye 2002a]
- 0.0016 s-1 for phenyl 4-methylumbelliferyl-beta-D-glucopyranosiduronic acid (pH 8.0); Pedobacter heparinus [Rye 2002b]
- 0.005 s-1 for benzyl S-(2-acetamido-2-deoxy-beta-D-galactopyranosyl)-(1-4)-4-deoxy-4-thio-beta-D-glucopyranosiduronic acid; Pedobacter heparinus [Rye 2004]
- 0.019 s-1 for benzyl 4-O-(2',4'-dinitrophenyl)-beta-D-glucopyranosiduronic acid (pH 6.8); Pedobacter heparinus [Rye 2002a, Rye 2002b]
- 0.019 s-1 for benzyl 4-O-(3',4'-dinitrophenyl)-beta-D-glucopyranosiduronic acid (pH 6.8); Pedobacter heparinus [Rye 2002b]
- 0.027 s-1 for benzyl 4-O-(2'-nitrophenyl)-beta-D-glucopyranosiduronic acid (pH 6.8); Pedobacter heparinus [Rye 2002b]
- 0.035 s-1 for benzyl 4-O-(4'-chloro-2'-nitrophenyl)-beta-D-glucopyranosiduronic acid (pH 6.8); Pedobacter heparinus [Rye 2002b]
- 0.041 s-1 for 4-O-(2',4'-dinitrophenyl)-beta-D-glucopyranosiruronic acid (pH 6.8, 30°C, wild-type enzyme); Pedobacter heparinus [Rye 2006]
- 0.16 s-1 for benzyl 4-deoxy-4-fluoro-beta-D-glucopyranosiduronic acid; Pedobacter heparinus [Rye 2002b]
- 0.16 s-1 for benzyl 4-deoxy-4-fluoro-beta-D-glucopyranosiduronic acid (pH 6.8); Pedobacter heparinus [Rye 2002a]
- 1200 s-1 for hyaluronate (20°C); Paenarthrobacter aurescens [Hiyama 1977b]
- 2.3 s-1 for phenyl 4-deoxy-4-fluoro-beta-D-glucopyranosiduronic acid; Pedobacter heparinus [Rye 2002b]
- 2.3 s-1 for phenyl 4-deoxy-4-fluoro-beta-D-glucopyranosiduronic acid (pH 6.8); Pedobacter heparinus [Rye 2002a]
- 234 s-1 for chondroitin 4-sulfate (recombinant enzyme, pH 8.0, 35°C, dependent on expression system); Pedobacter heparinus [Pojasek 2001]
- 308 s-1 for chondroitin 4-sulfate (20°C); Pedobacter heparinus [Hiyama 1977b]
- 345 s-1 for chondroitin 6-sulfate (20°C); Pedobacter heparinus [Hiyama 1977b]
- 403 s-1 for chondroitin 4-sulfate (20°C); Paenarthrobacter aurescens [Hiyama 1977b]
- 423-480 s-1 for chondroitin 6-sulfate (recombinant enzyme, pH 8.0, 35°C, dependent on expression system); Pedobacter heparinus [Pojasek 2001]
- 522 s-1 for chondroitin 6-sulfate (20°C); Paenarthrobacter aurescens [Hiyama 1977b]
- 570 s-1 for hyaluronate (20°C); Pedobacter heparinus [Hiyama 1977b]
- 840 s-1 for chondroitin (20°C); Pedobacter heparinus [Hiyama 1977b]
- 855 s-1 for chondroitin 6-sulfate (pH 6.8, 30°C, wild-type enzyme); Pedobacter heparinus [Rye 2006]
- 868 s-1 for chondroitin (20°C); Paenarthrobacter aurescens [Hiyama 1977b]

Specific activity:
- 0.012 µmol/min/mg (purified mutant R292A, substrate dermatan sulfate); Pedobacter heparinus [Huang 2001]
- 0.028 µmol/min/mg (purified mutant Y234F, substrate dermatan sulfate); Pedobacter heparinus [Huang 2001]
- 0.031 µmol/min/mg (purified mutant H225A, substrate chondroitin 4-sulfate); Pedobacter heparinus [Huang 2001]
- 0.038 µmol/min/mg (purified mutant R288A, substrate heparan sulfate); Pedobacter heparinus [Huang 2001]
- 0.077 µmol/min/mg (purified mutant R292A, substrate heparan sulfate); Pedobacter heparinus [Huang 2001]
- 0.12 µmol/min/mg (purified mutant Y234F, substrate heparan sulfate); Pedobacter heparinus [Huang 2001]
- 0.18 µmol/min/mg (purified transconjugated wild-type, substrate heparan sulfate); Pedobacter heparinus [Huang 2001]
- 0.2 µmol/min/mg (purified transconjugated wild-type, substrate dermatan sulfate); Pedobacter heparinus [Huang 2001]
- 0.23 µmol/min/mg (purified mutant Y234F, substrate chondroitin 6-sulfate); Pedobacter heparinus [Huang 2001]
- 0.3 µmol/min/mg (purified mutant Y234F, substrate hyaluronic acid); Pedobacter heparinus [Huang 2001]
- 0.45 µmol/min/mg (purified mutant R288A, substrate hyaluronic acid); Pedobacter heparinus [Huang 2001]
- 0.53 µmol/min/mg (purified mutant Y234F, substrate chondroitin 4-sulfate); Pedobacter heparinus [Huang 2001]
- 0.55 µmol/min/mg (purified mutant R288A, substrate chondroitin 6-sulfate); Pedobacter heparinus [Huang 2001]
- 0.94 µmol/min/mg (purified mutant R288A, substrate chondroitin 4-sulfate); Pedobacter heparinus [Huang 2001]
- 111 µmol/min/mg (chondroitin 6-sulfate); Pedobacter heparinus [Gu 1995]
- 123.9 µmol/min/mg (purified transconjugated wild-type, substrate chondroitin 4-sulfate); Pedobacter heparinus [Huang 2001]
- 21.2 µmol/min/mg (purified mutant R292A, substrate chondroitin 4-sulfate); Pedobacter heparinus [Huang 2001]
- 214 µmol/min/mg (substrate chondroitin 6-sulfate, 39°C, pH 7.2); Pseudopedobacter saltans [Rani 2016]
- 3.63 µmol/min/mg (purified mutant R292A, substrate hyaluronic acid); Pedobacter heparinus [Huang 2001]
- 3.75 µmol/min/mg; Bacteroides stercoris [Shim 2008]
- 4 µmol/min/mg (pH 7.4, 37°C); Paenarthrobacter aurescens [Williams 2017]
- 43.2 µmol/min/mg (substrate hyaluronic acid, 39°C, pH 7.2); Pseudopedobacter saltans [Rani 2016]
- 489 µmol/min/mg (substrate chondroitin 4-sulfate, 39°C, pH 7.2); Pseudopedobacter saltans [Rani 2016]
- 541 µmol/min/mg (purified recombinant enzyme); Pedobacter heparinus [Pojasek 2001]
- 57.03 µmol/min/mg (purified enzyme); Bacteroides stercoris [Hong 2002]
- 62.5 µmol/min/mg (purified transconjugated wild-type, substrate chondroitin 6-sulfate); Pedobacter heparinus [Huang 2001]
- 68 µmol/min/mg (chondroitin 4-sulfate); Pedobacter heparinus [Gu 1995]
- 8.5 µmol/min/mg (substrate chondroitin 6-sulfate, pH 7.0, 40°C); Arthrobacter sp. MAT3885 [Kale 2015]
- 9.54 µmol/min/mg (purified mutant R292A, substrate chondroitin 6-sulfate); Pedobacter heparinus [Huang 2001]
- 94.5 µmol/min/mg (purified transconjugated wild-type, substrate hyaluronic acid); Pedobacter heparinus [Huang 2001]
- 99.7 µmol/min/mg; Aeromonas sp. [Kitamikado 1975]

Function:
- physiological function (chondroitin AC I lyase, an enzyme belonging to the class of lyases, which due to its endolytic activity cleaves the glycosidic bonds between GalNAc and D-GlcA for depolymerization of chondroitin sulfate and dermatan sulfate); Homo sapiens [Zamfir 2011]

Localisation:
- extracellular; Aeromonas sp., Flavobacterium columnare, Paenarthrobacter aurescens [Kitamikado 1975, Griffin 1991, Williams 2017]
- periplasm; Pedobacter heparinus, Flavobacterium columnare [Tkalec 2000, Xie 2005]

Source tissue:
- commercial preparation; Pedobacter heparinus [Tao 2017]
- culture fluid; Paenarthrobacter aurescens [Williams 2017]

Post-translational modification:
- proteolytic modification (sequence contains a N-terminal signal peptide with a cleavage site between Ala22 and Gln23); Pseudopedobacter saltans [Rani 2018]
- proteolytic modification (the enzyme contains a N-terminal signal peptide which is proteolytically cleaved to produce an active enzyme); Pedobacter heparinus [Pojasek 2001]
- side-chain modification (carbohydrate content of chondroitinase I is 4.1%, carbohydrate content of chondroitinase II is 2.7%, carbohydrate content of chondroitinase III is 3.1%); Paenarthrobacter aurescens [Hiyama 1977a]
- side-chain modification (glycoprotein containing mannose, glucose, glucosamine and glucuronic acid in the ratio 3:5:4:2, carbohydrate content 4.1%); Paenarthrobacter aurescens [Hiyama 1975]

Variants:
- a vector is engineered containing the gene for Flavobacterium heparinum chondroitinase AC for expression in adult bone marrow-derived cells which are then transplanted into an injury site in the CNS. Expression and secretion of active chondroitinase AC is observed in vitro using transfected Chinese hamster ovarian and gliosarcoma cells and in vivo by immunohistochemistry analysis which show degraded chondroitin sulfate coinciding with the location of transfected bone marrow-derived cells. Immunolabelling of the axonal growth-associated protein GAP-43 is observed in vivo and coincides with the location of degraded chondroitin sulfate; Pedobacter heparinus [Coulson-Thomas 2008]
- E349A (no residual activity); Pseudopedobacter saltans [Rani 2018]
- H203A (no residual activity); Pseudopedobacter saltans [Rani 2018]
- H225A (site-directed mutagenesis, active site residue, inactive mutant); Pedobacter heparinus [Huang 2001]
- I236T (mutation introduced to render the enzyme identical to ACII from Arthrobacter aurescens IAM 110 65. Mutant behaves similar to wild-type); Paenarthrobacter aurescens [Williams 2017]
- N153A (no residual activity); Pseudopedobacter saltans [Rani 2018]
- R266A (no residual activity); Pseudopedobacter saltans [Rani 2018]
- R288A (site-directed mutagenesis, active site residue, nearly inactive mutant); Pedobacter heparinus [Huang 2001]
- R292A (site-directed mutagenesis, substrate recognition residue, mutant with residual activity); Pedobacter heparinus [Huang 2001]
- R292A (site-directed mutagenesis, substrate recognition residue, reduced activity, action pattern is neither purely random endolytic nor purely random exolytic); Pedobacter heparinus [Capila 2002]
- Y212F (no residual activity); Pseudopedobacter saltans [Rani 2018]
- Y234F (mutant enzyme is inactive with chondroitin 6-sulfate); Pedobacter heparinus [Rye 2006]
- Y234F (site-directed mutagenesis, active site residue, nearly inactive mutant); Pedobacter heparinus [Huang 2001]

Subunits:
- x * 70000, recombinant enzyme, SDS-PAGE; Pedobacter heparinus [Tkalec 2000]
- x * 74000, SDS-PAGE; Pedobacter heparinus [Gu 1995]
- x * 76000, chondroitinase I, II and III, SDS-PAGE; Paenarthrobacter aurescens [Hiyama 1977a]
- x * 77000, SDS-PAGE; Pseudopedobacter saltans [Rani 2016]
- x * 83300, calculated from sequence, x * 75000, SDS-PAGE; Paenarthrobacter aurescens [Williams 2017]
- dimer (2 * 35000, SDS-PAGE); Serratia marcescens [Ke 2005]
- dimer (2 * 84000, SDS-PAGE); Bacteroides stercoris [Hong 2002]
- monomer (1 * 75000-80000, SDS-PAGE); Paenarthrobacter aurescens [Hiyama 1975]
- monomer (1 * 83456, calculated from sequence); Arthrobacter sp. MAT3885 [Kale 2015]

Molecular weight:
- 170000 Da (gel filtration); Bacteroides stercoris [Hong 2002]
- 35000 Da (2 * 35000, SDS-PAGE); Serratia marcescens [Ke 2005]
- 42600 Da (gel filtration); Flavobacterium columnare [Griffin 1991]
- 70000 Da (x * 70000, recombinant enzyme, SDS-PAGE); Pedobacter heparinus [Tkalec 2000]
- 71000 Da (gel filtration); Serratia marcescens [Ke 2005]
- 74000 Da (x * 74000, SDS-PAGE); Pedobacter heparinus [Gu 1995]
- 76000 Da (gel filtration); Paenarthrobacter aurescens [Hiyama 1975]
- 76000 Da (x * 76000, chondroitinase I, II and III, SDS-PAGE); Paenarthrobacter aurescens [Hiyama 1977a]
- 78030 Da (mass spectrometry); Pedobacter heparinus [Pojasek 2001]
- 79500-79840 Da (mass spectrometry); Paenarthrobacter aurescens [Lunin 2004]
- 80000 Da (SDS-PAGE); Bacteroides stercoris [Shim 2008]
- 80000 Da (gel filtration); Arthrobacter sp. MAT3885 [Kale 2015]
- 84000 Da (2 * 84000, SDS-PAGE); Bacteroides stercoris [Hong 2002]

pH optimum:
- 5.7-6; Bacteroides stercoris [Hong 2002]
- 6; Paenarthrobacter aurescens, Flavobacterium columnare [Hiyama 1977a, Griffin 1991]
- 6 (assay at); Paenarthrobacter aurescens [Suzuki 2002]
- 6-7.5; Pedobacter heparinus, Arthrobacter sp. MAT3885 [Gu 1995, Kale 2015]
- 7.2; Pseudopedobacter saltans [Rani 2016]
- 7.3 (assay at); Pedobacter heparinus [Suzuki 2002]
- 7.5; Serratia marcescens [Ke 2005]
- 8 (assay at); Pedobacter heparinus [Tkalec 2000, Pojasek 2001, Huang 2001, Capila 2002]

pH range:
- 5-8 (pH 5: about 25% of maximal activity, pH 8: about 35% of maximal activity); Paenarthrobacter aurescens [Hiyama 1977a]
- 5-9.5 (pH 5.0: about 30% of maximal activity, pH 9.5: about 40% of maximal activity); Serratia marcescens [Ke 2005]

Temperature optimum:
- 35 °C (assay at); Pedobacter heparinus [Pojasek 2001]
- 37 °C; Paenarthrobacter aurescens [Williams 2017]
- 37 °C (assay at); Pedobacter heparinus, Paenarthrobacter aurescens [Capila 2002, Suzuki 2002]
- 39 °C; Pseudopedobacter saltans [Rani 2016]
- 40 °C; Pedobacter heparinus, Serratia marcescens, Arthrobacter sp. MAT3885 [Gu 1995, Ke 2005, Kale 2015]
- 45-50 °C; Bacteroides stercoris [Hong 2002]
- 50 °C; Paenarthrobacter aurescens [Hiyama 1977a]

Temperature range:
- 20-25 °C (activity is significantly higher at 25°C than at 20°C); Flavobacterium columnare [Suomalainen 2006]
- 25-55 °C (25°C: about 85% of maximal activity, 55°C: about 45% of maximal activity); Serratia marcescens [Ke 2005]
- 50 °C (10% residual activity); Paenarthrobacter aurescens [Williams 2017]

pI:
- 12 (calculated from sequence); Paenarthrobacter aurescens [Williams 2017]
- 7.19 (isoelectric focusing, pH-range 3.5-10); Serratia marcescens [Ke 2005]

pH stability:
- 5.5-9 (stable); Aeromonas sp. [Kitamikado 1975]
- 6-7 (40°C, 2 h, no loss of activity); Paenarthrobacter aurescens [Hiyama 1977a]

Thermal stability:
- 30 °C (stable for 60 min); Arthrobacter sp. MAT3885 [Kale 2015]
- 40 °C (10 min, 65% residual activity for native enzyme, 90% residual activity for recombinant protein); Arthrobacter sp. MAT3885 [Kale 2015]
- 40 °C (6 h, 50% loss of activity); Pedobacter heparinus [Gu 1995]
- 45 °C (pH 6.0, 15 min, stable below 45°C); Paenarthrobacter aurescens [Hiyama 1977a]
- 45 °C (stable below); Aeromonas sp. [Kitamikado 1975]
- 52 °C (melting temperature in presence of 5 mM EDTA); Pseudopedobacter saltans [Rani 2018]
- 60 °C (protein starts unfolding at 45°C and it completely melts at 60°C); Pseudopedobacter saltans [Rani 2018]

Storage:
- -40°C, no loss by freeze-drying in presence of 100 mM lactose or trehalose, about 60% of enzymatic activity is lost on long-term storage in the absence of both trehalose and lactose; Paenarthrobacter aurescens [Williams 2017]

Crystal structure:
- complexes of the wild-type enzyme with dermatan sulfate hexasaccharide, tetrasaccharide, and hyaluronic acid tetrasaccharide, and mutant Y234F enzyme in complex with chondroitin sulfate tetrasaccharide, hanging drop vapour diffusion method, equal volumes, 0.005 ml, of protein and reservoir solution are suspended over 1 ml reservoir solution containing 15% w/v PEG 3350, 0.4 M sodium acetate, 0.1 M HEPES, pH 7.5, at room temperature of about 20°C, 1 day, X-ray diffraction structure determination and analysis at 2.0-2.3 A resolution; Pedobacter heparinus [Huang 2001]
- modeling of structure. Residues N153, W105, H203, Y208, Y212, R266 and E349 are involved in catalysis; Pseudopedobacter saltans [Rani 2018]
- native enzyme alone and in complex with substrates chondroitin 4-sulfate tetrasaccharide, and hyaluronan tetrasaccharide, hanging drop vapour diffusion method, 0.002 ml protein solution: 10 mg/ml protein, + 0.002 ml reservoir solution: 23% w/v PEG 8000, 0.1 M sodium phosphate, pH 6.4, 0.4 M ammonium acetate, 10% v/v glycerol, suspended over 1 ml reservoir solution, a few days, larger crystals by macroseeding, X-ray diffraction structure determination and analysis of the enzyme-substrate complexes at 1.25-1.9 A high resolution; Paenarthrobacter aurescens [Lunin 2004]

Cloning:
- cloning and construction of mutants in Escherichia coli and expression in Flavobacterium heparinum, the Flavobacterium heparinum strains are mutated by conjugation; Pedobacter heparinus [Huang 2001]
- expressed in Escherichia coli as a His-tagged fusion protein; Bacteroides stercoris [Shim 2008]
- expression in Escherichia coli; Paenarthrobacter aurescens, Pseudopedobacter saltans, Arthrobacter sp. MAT3885 [Williams 2017, Rani 2016, Kale 2015]
- gene cAC, DNA sequence determination and analysis, functional expression without the N-terminal signal peptide in Escherichia coli as His-tagged protein, 2 different expression systems; Pedobacter heparinus [Pojasek 2001]
- gene cslA, DNA sequence determination and analysis, chromosomal localization, expression in Escherichia coli; Pedobacter heparinus [Tkalec 2000]
- mutant R292A, expression in Escherichia coli and conjugation to Flavobacterium heparinum to create a mutant strain; Pedobacter heparinus [Capila 2002]
- the gene cslA is expressed in Escherichia coli; Flavobacterium columnare [Xie 2005]

Purification:
- recombinant enzyme; Flavobacterium columnare [Xie 2005]
- recombinant His-tagged active enzyme from Escherichia coli, 66fold; Pedobacter heparinus [Pojasek 2001]
- recombinant mutant from mutant Flavobacterium heparinum strain; Pedobacter heparinus [Capila 2002]
- to homogeneity; Bacteroides stercoris [Hong 2002]
- using His bind column chromatography; Bacteroides stercoris [Shim 2008]
- wild-type enzyme, and recombinant mutant enzymes from Flavobacterium heparinum mutant strains; Pedobacter heparinus [Huang 2001]

Application:
- analysis (useful tool for the identification and structural characterization of chondriotin and dermatan sulfates); Pedobacter heparinus [Aguiarand 1999]
- food industry (in Flavobacterium columnare strains C, E, G and H isolated from disease outbreaks, chondroitinase activity is significantly higher in the virulent, rhizoid variants than in the rough variants of the same strain. Temperature significantly increases the adhesion of rhizoid variants up to 20°C. Both rhizoid colony morphology and high chondroitinase activity seem to be needed for virulence and temperature may promote the adhesion of the virulent variants to surfaces at fish farms); Flavobacterium columnare [Kunttu 2011]
- medicine (bone marrow-derived mononuclear cells, transfected with our construct and transplanted into CNS, could be a potential tool for studying an alternative chondroitinase AC delivery method); Pedobacter heparinus [Coulson-Thomas 2008]
- synthesis (the enzyme can serve as a suitable replacement for the original enzyme, from Arthrobacter aurescens IAM 110 65, UniProt ID P84141, which is no longer commercially available); Paenarthrobacter aurescens [Williams 2017]

Names used:
- AC I lyase; Pedobacter heparinus [Flangea 2009]
- c-ACI; Pedobacter heparinus [Suzuki 2002]
- c-ACII; Paenarthrobacter aurescens [Suzuki 2002]
- ChnAC; Pedobacter heparinus [Tkalec 2000]
- chon-AC-lyase; Pedobacter heparinus [Zamfir 2009]
- ChonAC; Flavobacterium columnare [Xie 2005, Suomalainen 2006]
- chondroitin AC I lyase; Pedobacter heparinus, Homo sapiens [Zamfir 2009, Zamfir 2011]
- Chondroitin AC lyase; Flavobacterium columnare, Pedobacter heparinus [Xie 2005, Volpi 2008, Kunttu 2011]
- chondroitin ACII lyase; Paenarthrobacter aurescens [Hirano 2005, Volpi 2008]
- chondroitin lyase AC; Paenarthrobacter aurescens [Lunin 2004]
- chondroitinase AC; Pedobacter heparinus, Bacteroides stercoris [Tkalec 2000, Pojasek 2001, Huang 2001, Zhang 2009, Coulson-Thomas 2008, Shim 2008]
- chondroitinase ACI; Pedobacter heparinus [Suzuki 2002]
- chondroitinase ACII; Paenarthrobacter aurescens [Suzuki 2002, Zhang 2009]
- Pedsa_3808; Pseudopedobacter saltans [Rani 2018]
- PL8A; Pseudopedobacter saltans [Rani 2018]

References:
[Aguiarand 1999] Aguiarand, J.A.K.; Michelacci, Y.M. Preparation and purification of Flavobacterium heparinum chondroitinases AC and B by hydrophobic interaction chromatography (1999), Braz. J. Med. Biol. Res., 32, 545-550.
[Hiyama 1977a] Hiyama, K.; Okada, S. Multiple forms of chondroitinase AC from Arthrobacter aurescens (1977), Agric. Biol. Chem., 41, 1279-1286.
[Hiyama 1977b] Hiyama, K.; Okada, S. Action of chondroitinases. III. Ionic strength effects and kinetics in the action of chondroitinase AC (1977), J. Biochem., 82, 429-436.
[Hiyama 1975] Hiyama, K.; Okada, S. Amino acid composition and physiochemical characterization of chondroitinase from Arthrobacter aurescens (1975), J. Biochem., 78, 1183-1190.
[Kitamikado 1975] Kitamikado, M.; Lee, Y.Z. Chondroitinase-producing bacteria in natural habitats (1975), Appl. Microbiol., 29, 414-421.
[Gu 1995] Gu, K.; Linhardt, R.L.; Laliberte, M.; Gu, K.; Zimmermann, J. Purification, characterization and specificity of chondroitin lyases and glycuronidase from Flavobacterium heparinum (1995), Biochem. J., 312, 569-577.
[Griffin 1991] Griffin, B.R. Characteristics of a chondroitin AC lyase produced by Cytophaga columnaris (1991), Trans. Am. Fish. Soc., 120, 391-395.
[Rye 2002a] Rye, C.S.; Withers, S.G. Development of an assay and determination of kinetic parameters for chondroitin AC lyase using defined synthetic substrates (2002), Anal. Biochem., 308, 77-82.
[Tkalec 2000] Tkalec, A.L.; Fink, D.; Blain, F.; Zhang-Sun, G.; Laliberte, M.; Bennett, D.C.; Gu, K.; Zimmermann, J.J.F.; Su, H. Isolation and expression in Escherichia coli of cslA and cslB, genes coding for the chondroitin sulfate-degrading enzymes chondroitinase AC and chondroitinase B, respectively, from Flavobacterium heparinum (2000), Appl. Environ. Microbiol., 66, 29-35.
[Pojasek 2001] Pojasek, K.; Shriver, Z.; Kiley, P.; Venkataraman, G.; Sasisekharan, R. Recombinant expression, purification, and kinetic characterization of chondroitinase AC and chondroitinase B from Flavobacterium heparinum (2001), Biochem. Biophys. Res. Commun., 286, 343-351.
[Huang 2001] Huang, W.; Boju, L.; Tkalec, L.; Su, H.; Yang, H.O.; Gunay, N.S.; Linhardt, R.J.; Kim, Y.S.; Matte, A.; Cygler, M. Active site of chondroitin AC lyase revealed by the structure of enzyme-oligosaccharide complexes and mutagenesis (2001), Biochemistry, 40, 2359-2372.
[Capila 2002] Capila, I.; Wu, Y.; Rethwisch, D.W.; Matte, A.; Cygler, M.; Linhardt, R.J. Role of arginine 292 in the catalytic activity of chondroitin AC lyase from Flavobacterium heparinum (2002), Biochim. Biophys. Acta, 1597, 260-270.
[Hong 2002] Hong, S.W.; Kim, B.T.; Shin, H.Y.; Kim, W.S.; Lee, K.S.; Kim, Y.S.; Kim, D.H. Purification and characterization of novel chondroitin ABC and AC lyases from Bacteroides stercoris HJ-15, a human intestinal anaerobic bacterium (2002), Eur. J. Biochem., 269, 2934-2940.
[Rye 2002b] Rye, C.S.; Withers, S.G. Elucidation of the mechanism of polysaccharide cleavage by chondroitin AC lyase from Flavobacterium heparinum (2002), J. Am. Chem. Soc., 124, 9756-9767.
[Suzuki 2002] Suzuki, K.; Terasaki, Y.; Uyeda, M. Inhibition of hyaluronidases and chondroitinases by fatty acids (2002), J. Enzyme Inhib. Med. Chem., 17, 183-186.
[Lunin 2004] Lunin, V.V.; Li, Y.; Linhardt, R.J.; Miyazono, H.; Kyogashima, M.; Kaneko, T.; Bell, A.W.; Cygler, M. High-resolution crystal structure of Arthrobacter aurescens chondroitin AC lyase: an enzyme-substrate complex defines the catalytic mechanism (2004), J. Mol. Biol., 337, 367-386.
[Xie 2005] Xie, H.X.; Nie, P.; Chang, M.X.; Liu, Y.; Yao, W.J. Gene cloning and functional analysis of glycosaminoglycan-degrading enzyme chondroitin AC lyase from Flavobacterium columnare G4 (2005), Arch. Microbiol., 184, 49-55.
[Ke 2005] Ke, T.; Zhangfu, L.; Qing, G.; Yong, T.; Hong, J.; Hongyan, R.; Kun, L.; Shigui, L. Isolation of Serratia marcescens as a chondroitinase-producing bacterium and purification of a novel chondroitinase AC (2005), Biotechnol. Lett., 27, 489-493.
[Rye 2004] Rye, C.S.; Withers, S.G. The synthesis of a novel thio-linked disaccharide of chondroitin as a potential inhibitor of polysaccharide lyases (2004), Carbohydr. Res., 339, 699-703.
[Hirano 2005] Hirano, K.; Sakai, S.; Ishikawa, T.; Avci, F.Y.; Linhardt, R.J.; Toida, T. Preparation of the methyl ester of hyaluronan and its enzymatic degradation (2005), Carbohydr. Res., 340, 2297-2304.
[Rye 2006] Rye, C.S.; Matte, A.; Cygler, M.; Withers, S.G. An atypical approach identifies TYR234 as the key base catalyst in chondroitin AC lyase (2006), ChemBioChem, 7, 631-637.
[Suomalainen 2006] Suomalainen, L.R.; Tiirola, M.; Valtonen, E.T. Chondroitin AC lyase activity is related to virulence of fish pathogenic Flavobacterium columnare (2006), J. Fish Dis., 29, 757-763.
[Zhang 2009] Zhang, Z.; Park, Y.; Kemp, M.M.; Zhao, W.; Im, A.R.; Shaya, D.; Cygler, M.; Kim, Y.S.; Linhardt, R.J. Liquid chromatography-mass spectrometry to study chondroitin lyase action pattern (2009), Anal. Biochem., 385, 57-64.
[Volpi 2008] Volpi, N.; Maccari, F. Structural characterization and antithrombin activity of dermatan sulfate purified from marine clam Scapharca inaequivalvis (2008), Glycobiology, 19, 356-367.
[Coulson-Thomas 2008] Coulson-Thomas, Y.M.; Coulson-Thomas, V.J.; Filippo, T.R.; Mortara, R.A.; da Silveira, R.B.; Nader, H.B.; Porcionatto, M.A. Adult bone marrow-derived mononuclear cells expressing chondroitinase AC transplanted into CNS injury sites promote local brain chondroitin sulphate degradation (2008), J. Neurosci. Methods, 171, 19-29.
[Shim 2008] Shim, K.W.; Kim, D.H. Cloning and expression of chondroitinase AC from Bacteroides stercoris HJ-15 (2008), Protein Expr. Purif., 58, 222-228.
[Flangea 2009] Flangea, C.; Schiopu, C.; Sisu, E.; Serb, A.; Przybylski, M.; Seidler, D.G.; Zamfir, A.D. Determination of sulfation pattern in brain glycosaminoglycans by chip-based electrospray ionization ion trap mass spectrometry (2009), Anal. Bioanal. Chem., 395, 2489-2498.
[Zamfir 2009] Zamfir, A.D.; Flangea, C.; Sisu, E.; Serb, A.F.; Dinca, N.; Bruckner, P.; Seidler, D.G. Analysis of novel over- and under-sulfated glycosaminoglycan sequences by enzyme cleavage and multiple stage MS (2009), Proteomics, 9, 3435-3444.
[Zamfir 2011] Zamfir, A.D.; Flangea, C.; Sisu, E.; Seidler, D.G.; Peter-Katalinic J. Combining size-exclusion chromatography and fully automated chip-based nanoelectrospray quadrupole time-of-flight tandem mass spectrometry for structural analysis of chondroitin/dermatan sulfate in human decorin (2011), Electrophoresis, 32, 1639-1646.
[Kunttu 2011] Kunttu, H.M.; Jokinen, E.I.; Valtonen, E.T.; Sundberg, L.R. Virulent and nonvirulent Flavobacterium columnare colony morphologies: characterization of chondroitin AC lyase activity and adhesion to polystyrene (2011), J. Appl. Microbiol., 111, 1319-1326.
[Williams 2017] Williams, A.; He, W.; Cress, B.F.; Liu, X.; Alexandria, J.; Yoshizawa, H.; Nishimura, K.; Toida, T.; Koffas, M.; Linhardt, R.J. Cloning and expression of recombinant chondroitinase ACII and its comparison to the Arthrobacter aurescens enzyme (2017), Biotechnol. J., 12, 1700239 .
[Tao 2017] Tao, L.; Song, F.; Xu, N.; Li, D.; Linhardt, R.J.; Zhang, Z. New insights into the action of bacterial chondroitinase AC I and hyaluronidase on hyaluronic acid (2017), Carbohydr. Polym., 158, 85-92 .
[Rani 2018] Rani, A.; Dhillon, A.; Sharma, K.; Goyal, A. Insights into the structural characteristics and substrate binding analysis of chondroitin AC lyase (PsPL8A) from Pedobacter saltans (2018), Int. J. Biol. Macromol., 109, 980-991 .
[Rani 2016] Rani, A.; Goyal, A. A new member of family 8 polysaccharide lyase chondroitin AC lyase (PsPL8A) from Pedobacter saltans displays endo- and exo-lytic catalysis (2016), J. Mol. Catal. B, 134, 215-224 .
[Kale 2015] Kale, V.; Fridjonsson, O.; Jonsson, J.O.; Kristinsson, H.G.; Omarsdottir, S.; Hreggvidsson, G.O. Chondroitin lyase from a marine Arthrobacter sp. MAT3885 for the production of chondroitin sulfate disaccharides (2015), Mar. Biotechnol., 17, 479-492 .